SLC24A1: innate immunity interactions
Curated in InnateDB. Organism: Homo sapiens.

- SLC24A1 interacts with EGR1 (physical association; SLC24A1 dna). chromatin immunoprecipitation assay, prostate cancer cell line, PMID 19032775